N-nitrosomorpholine
Homo sapiens, Comparative Toxicogenomics Database, MeSH C002741

Interactions in context:
- CYP2A6 protein affects the metabolism of and results in increased activity of N-nitrosomorpholine (PMID 11774366)
- CYP2E1 protein affects the metabolism of and results in increased activity of N-nitrosomorpholine (PMID 11774366)
